# Fluorometholone (JP19/USP/INN)
KEGG drug D01367
Also called: NSC 33001; Fluor-op (TN); Fml (TN); Oxylone (TN)

Properties
- Formula: C22H29FO4
- Exact mass: 376.2050
- Mol weight: 376.46

Efficacy
- Anti-inflammatory, Glucocorticoid receptor agonist

Targets
- NR3C1 (GR)

Pathways of the targets
- Neuroactive ligand-receptor interaction (hsa04080)

Class
- Anti-inflammatory
- DG01955  Corticosteroid
- DG02068  Glucocorticoid

Classification
- Anatomical Therapeutic Chemical (ATC) classification > C CARDIOVASCULAR SYSTEM > C05 VASOPROTECTIVES > C05A AGENTS FOR TREATMENT OF HEMORRHOIDS AND ANAL FISSURES FOR TOPICAL USE > C05AA Corticosteroids > C05AA06 Fluorometholone
- Anatomical Therapeutic Chemical (ATC) classification > D DERMATOLOGICALS > D07 CORTICOSTEROIDS, DERMATOLOGICAL PREPARATIONS > D07A CORTICOSTEROIDS, PLAIN > D07AB Corticosteroids, moderately potent (group II) > D07AB06 Fluorometholone
- Anatomical Therapeutic Chemical (ATC) classification > D DERMATOLOGICALS > D07 CORTICOSTEROIDS, DERMATOLOGICAL PREPARATIONS > D07X CORTICOSTEROIDS, OTHER COMBINATIONS > D07XB Corticosteroids, moderately potent, other combinations > D07XB04 Fluorometholone
- Anatomical Therapeutic Chemical (ATC) classification > D DERMATOLOGICALS > D10 ANTI-ACNE PREPARATIONS > D10A ANTI-ACNE PREPARATIONS FOR TOPICAL USE > D10AA Corticosteroids, combinations for treatment of acne > D10AA01 Fluorometholone
- Anatomical Therapeutic Chemical (ATC) classification > S SENSORY ORGANS > S01 OPHTHALMOLOGICALS > S01B ANTIINFLAMMATORY AGENTS > S01BA Corticosteroids, plain > S01BA07 Fluorometholone
- Anatomical Therapeutic Chemical (ATC) classification > S SENSORY ORGANS > S01 OPHTHALMOLOGICALS > S01C ANTIINFLAMMATORY AGENTS AND ANTIINFECTIVES IN COMBINATION > S01CB Corticosteroids/antiinfectives/mydriatics in combination > S01CB05 Fluorometholone
- USP drug classification > Ophthalmic Agents > Ophthalmic Anti-inflammatories > Glucocorticoids, Ophthalmic > Fluorometholone
- Therapeutic category of drugs in Japan > 1  Agents affecting nervous system and sensory organs > 13  Agents affecting sensory organs > 131  Ophthalmic agents > 1315  Ophthalmic cortisones
- Drug groups > Anti-inflammatory > DG01955  Corticosteroid > DG02068  Glucocorticoid > DG00294  Fluorometholone
- Target-based classification of drugs > Nuclear receptors > Estrogen like receptors > 3-Ketosteroid receptor > NR3C1 (GR)
- Drugs listed in the Japanese Pharmacopoeia > Chemicals

Comment
- Therapeutic category: 1315
- ATC code: C05AA06 D07AB06 D07XB04 D10AA01 S01BA07 S01CB05
- Chemical structure group: DG00294
- Product (DG00294): D01367<JP/US> D04221<US>

Cross-references
- CAS: 426-13-1
- PubChem: 7848430
- ChEBI: 31625
- LigandBox: D01367
- J-GLOBAL: J2.041I
